NorR regulon
Klebsiella pneumoniae subsp. pneumoniae MGH 78578, RegPrecise 3

Biological process: Nitrosative stress response
Effector: Nitric oxide
Regulator family: Fis
Regulator locus tag: KPN_03044
Regulog: NorR - Enterobacteriales
Regulator type: Transcription factor
Regulation mode: activator (repressor)
Size: 3 genes in 2 operons
Method: comparative genomics reconstruction; positions are relative to the first gene's start codon

Regulated operons:
Operon norV-norW
  Sites: CATTGTCATTTTGACAATA at -179 (score 6.3); CATTGTCATATCGACTATT at -158 (score 5.1); CATTGTCATTTTGACAACA at -134 (score 6.2)
  norV (KPN_03045): Anaerobic nitric oxide reductase flavorubredoxin
  norW (KPN_03046): Nitric oxide reductase FlRd-NAD(+) reductase (EC 1.18.1.-)
Operon norR
  Sites: TGTTGTCAAAATGACAATG at -72 (score 6); AATAGTCGATATGACAATG at -48 (score 5.3); TATTGTCAAAATGACAATG at -27 (score 6.2)
  norR (KPN_03044): anaerobic nitric oxide reductase transcription regulator, Fis family
